L-leucine biosynthesis in Sodalis glossinidius (strain morsitans)

Class: Amino-acid biosynthesis

Sub-pathway: L-leucine from 3-methyl-2-oxobutanoate
Step 1 of 4: 2-isopropylmalate synthase, gene leuA (SG0437), UniProt Q2NVW3, EC 2.3.3.13
  3-methyl-2-oxobutanoate + acetyl-CoA + H2O = (2S)-2-isopropylmalate + CoA + H(+) [RHEA:21524]
  Cofactors: Mn(2+)
  Location: Cytoplasm
  Evidence for the pathway: by sequence model
Step 2 of 4: 3-isopropylmalate dehydratase large subunit, gene leuC (SG0435), UniProt Q2NVW5, EC 4.2.1.33
  (2R,3S)-3-isopropylmalate = (2S)-2-isopropylmalate [RHEA:32287]
  Cofactors: [4Fe-4S] cluster
  Evidence for the pathway: by sequence model
Step 2 of 4: 3-isopropylmalate dehydratase small subunit, gene leuD (SG0434), UniProt Q2NVW6, EC 4.2.1.33
  (2R,3S)-3-isopropylmalate = (2S)-2-isopropylmalate [RHEA:32287]
  Function: Catalyzes the isomerization between 2-isopropylmalate and 3-isopropylmalate, via the formation of 2-isopropylmaleate.
  Evidence for the pathway: by sequence model
Step 3 of 4: 3-isopropylmalate dehydrogenase, gene leuB (SG0436), UniProt Q2NVW4, EC 1.1.1.85
  (2R,3S)-3-isopropylmalate + NAD(+) = 4-methyl-2-oxopentanoate + CO2 + NADH [RHEA:32271]
  Cofactors: Mg(2+), Mn(2+)
  Location: Cytoplasm
  Evidence for the pathway: by sequence model
